L-arginine biosynthesis in Salinispora arenicola (strain CNS-205)

Class: Amino-acid biosynthesis

Sub-pathway: L-arginine from L-ornithine and carbamoyl phosphate
Step 2 of 3: Argininosuccinate synthase, gene argG (Sare_1887), UniProt A8LYQ9, EC 6.3.4.5
  L-citrulline + L-aspartate + ATP = 2-(N(omega)-L-arginino)succinate + AMP + diphosphate + H(+) [RHEA:10932]
  Location: Cytoplasm
  Evidence for the pathway: by sequence model

Sub-pathway: N(2)-acetyl-L-ornithine from L-glutamate
Step 2 of 4: Acetylglutamate kinase, gene argB (Sare_1883), UniProt A8LY51, EC 2.7.2.8
  N-acetyl-L-glutamate + ATP = N-acetyl-L-glutamyl 5-phosphate + ADP [RHEA:14629]
  Location: Cytoplasm
  Function: Catalyzes the ATP-dependent phosphorylation of N-acetyl-L-glutamate.
  Evidence for the pathway: by sequence model
Step 3 of 4: N-acetyl-gamma-glutamyl-phosphate reductase, gene argC (Sare_1881), UniProt A8LY49, EC 1.2.1.38
  N-acetyl-L-glutamate 5-semialdehyde + phosphate + NADP(+) = N-acetyl-L-glutamyl 5-phosphate + NADPH + H(+) [RHEA:21588]
  Location: Cytoplasm
  Evidence for the pathway: by sequence model
